Acetone
Daphnia magna, Comparative Toxicogenomics Database, MeSH D000096

Acetone results in decreased expression of mRNA:
- VTG2 (PMID 21216345)
